# hapalindole H synthase
EC 5.5.1.31
Class: Isomerases > Intramolecular lyases > Intramolecular lyases (only sub-subclass identified to date)
Systematic name: 3-geranyl-3-[(Z)-2-isocyanoethenyl]-1H-indole cyclase (hapalindole H-forming)
Also called: famC2 (gene name); famC3 (gene name)

Reaction
- 3-geranyl-3-[(Z)-2-isocyanoethenyl]-1H-indole = hapalindole H

Reactions in KEGG
- 3-Geranyl-3-[(Z)-2-isocyanoethenyl]-1H-indole <=> Hapalindole H (R12004)

Substrates
- 3-geranyl-3-[(Z)-2-isocyanoethenyl]-1H-indole

Products
- hapalindole H

Comment
- The enzyme, characterized from the cyanobacterium Fischerella ambigua UTEX 1903, forms the core structure of the hapalindole family of alkaloids. The enzyme is a heterodimeric complex.

Orthologs
- hapalindole H/12-epi-hapalindole U/12-epi-fischerindole U/hapalindole U synthase (K22971)

History
- EC 5.5.1.31 created 2018

References
- Li S et al. Decoding cyclase-dependent assembly of hapalindole and fischerindole alkaloids. Nat Chem Biol 13:467-469 (2017) PMID:28288107
